Regulated entity: β-D-fructose 6-phosphate
Type: small molecule
Organism: Homo sapiens
Identifier: CHEBI:57634

Curated causal relations that act on it:
FBP1 (Fructose-1,6-bisphosphatase 1) up-regulates the quantity of β-D-fructose 6-phosphate (small molecule) by chemical modification.
  Evidence (PMID 30616754; Homo sapiens): FBPase converts fructose-1,6-bisphosphate (F-1,6-BP) to fructose-6-phosphate (F-6-P) and inorganic phosphate in the second rate-limiting reaction of gluconeogenesis. FBP1 is ubiquitously present in tissues and is the key gluconeogenic enzyme in the liver and kidney, while FBP2 is restricted to the muscle

FBP2 (Fructose-1,6-bisphosphatase isozyme 2) up-regulates the quantity of β-D-fructose 6-phosphate (small molecule) by chemical modification.
  Evidence (PMID 30616754; Homo sapiens): FBPase converts fructose-1,6-bisphosphate (F-1,6-BP) to fructose-6-phosphate (F-6-P) and inorganic phosphate in the second rate-limiting reaction of gluconeogenesis. FBP1 is ubiquitously present in tissues and is the key gluconeogenic enzyme in the liver and kidney, while FBP2 is restricted to the muscle

GPI (Glucose-6-phosphate isomerase) up-regulates the quantity of β-D-fructose 6-phosphate (small molecule) by chemical modification.
  Evidence (PMID 16051738; Homo sapiens): Glucose 6-phosphate isomerase (GPI) catalyzes the interconversion of G6P into fructose-6-phosphate (F6P) in the second step of the Embden-Meyerhof pathway (Figure 1). As a result of this reversible reaction, products of the hexose-monophosphate shunt can be recycled to G6P.

PFKFB4 (6-phosphofructo-2-kinase/fructose-2,6-bisphosphatase 4) up-regulates the quantity of β-D-fructose 6-phosphate (small molecule) by chemical modification.
  Evidence (PMID 30553771; in vitro): PFKFB3 has the highest kinase activity to shunt glucose toward glycolysis, whereas PFKFB4 has more FBPase-2 activity, redirecting glucose toward the pentose phosphate pathway, providing reducing power for lipid biosynthesis and scavenging reactive oxygen species

TALDO1 (Transaldolase) up-regulates the quantity of β-D-fructose 6-phosphate (small molecule) by chemical modification.
  Evidence (PMID 19401148; Homo sapiens): Transaldolase (TAL, sedoheptulose 7-phosphate: d-glyceraldehyde 3-phosphate dihydroxyacetone transferase; EC number 2.2.1.2) is a cofactor-less enzyme of the pentose phosphate pathway (PPP) (Fig. 1A and B). It catalyzes the reversible transfer of a three carbon unit ("dihydroxyacetone") between various sugar phosphates (from 3 to 8 carbon atoms in length). Physiological donor compounds are ketose sugar phosphates as fructose 6-phosphate or sedoheptulose 7-phosphate. Acceptor compounds are aldose sugar phosphates as glyceraldehyde 3-phosphate and erythrose 4-phosphate.

D-glyceraldehyde 3-phosphate(2-) (small molecule) up-regulates the quantity of β-D-fructose 6-phosphate (small molecule) as its precursor.
  Evidence (PMID 19401148; Homo sapiens): Transaldolase (TAL, sedoheptulose 7-phosphate: d-glyceraldehyde 3-phosphate dihydroxyacetone transferase; EC number 2.2.1.2) is a cofactor-less enzyme of the pentose phosphate pathway (PPP) (Fig. 1A and B). It catalyzes the reversible transfer of a three carbon unit ("dihydroxyacetone") between various sugar phosphates (from 3 to 8 carbon atoms in length). Physiological donor compounds are ketose sugar phosphates as fructose 6-phosphate or sedoheptulose 7-phosphate. Acceptor compounds are aldose sugar phosphates as glyceraldehyde 3-phosphate and erythrose 4-phosphate.

alpha-D-glucose 6-phosphate(2-) (small molecule) up-regulates the quantity of β-D-fructose 6-phosphate (small molecule) as its precursor.
  Evidence (PMID 16051738; Homo sapiens): Glucose 6-phosphate isomerase (GPI) catalyzes the interconversion of G6P into fructose-6-phosphate (F6P) in the second step of the Embden-Meyerhof pathway (Figure 1). As a result of this reversible reaction, products of the hexose-monophosphate shunt can be recycled to G6P.

beta-D-fructofuranose 1,6-bisphosphate(4-) (small molecule) up-regulates the quantity of β-D-fructose 6-phosphate (small molecule) as its precursor.
  Evidence (PMID 30616754; Homo sapiens): FBPase converts fructose-1,6-bisphosphate (F-1,6-BP) to fructose-6-phosphate (F-6-P) and inorganic phosphate in the second rate-limiting reaction of gluconeogenesis. FBP1 is ubiquitously present in tissues and is the key gluconeogenic enzyme in the liver and kidney, while FBP2 is restricted to the muscle

beta-D-fructofuranose 2,6-bisphosphate (small molecule) up-regulates the quantity of β-D-fructose 6-phosphate (small molecule) as its precursor.
  Evidence (PMID 30553771; in vitro): PFKFB3 has the highest kinase activity to shunt glucose toward glycolysis, whereas PFKFB4 has more FBPase-2 activity, redirecting glucose toward the pentose phosphate pathway, providing reducing power for lipid biosynthesis and scavenging reactive oxygen species

sedoheptulose 7-phosphate (small molecule) up-regulates the quantity of β-D-fructose 6-phosphate (small molecule) as its precursor.
  Evidence (PMID 19401148; Homo sapiens): Transaldolase (TAL, sedoheptulose 7-phosphate: d-glyceraldehyde 3-phosphate dihydroxyacetone transferase; EC number 2.2.1.2) is a cofactor-less enzyme of the pentose phosphate pathway (PPP) (Fig. 1A and B). It catalyzes the reversible transfer of a three carbon unit ("dihydroxyacetone") between various sugar phosphates (from 3 to 8 carbon atoms in length). Physiological donor compounds are ketose sugar phosphates as fructose 6-phosphate or sedoheptulose 7-phosphate. Acceptor compounds are aldose sugar phosphates as glyceraldehyde 3-phosphate and erythrose 4-phosphate.

PFK (protein family: PFKM, PFKL, PFKP) down-regulates the quantity of β-D-fructose 6-phosphate (small molecule) by chemical modification.
  Evidence (PMID 16051738; Homo sapiens): Phosphofructokinase catalyzes the rate-limiting, ATP-mediated phosphorylation of F6P to FBP. PFK is a homo- or heterotetramer with a molecular mass of approximately 380 kDa, and the enzyme is allosterically regulated, among other metabolites, by 2,3-DPG.35.

PFKFB3 (6-phosphofructo-2-kinase/fructose-2,6-bisphosphatase 3) down-regulates the quantity of β-D-fructose 6-phosphate (small molecule) by chemical modification.
  Evidence (PMID 9404080; in vitro): A full-length cDNA, which encodes a human placental fructose-6-phosphate,2-kinase/ fructose-2,6-bisphosphatase, was constructed and expressed in Escherichia coli. [...]The expressed enzyme was bifunctional with Vmax values of 142 and 0.2 milliunits/mg for the kinase and phosphatase activities, respectively.

PFKFB4 (6-phosphofructo-2-kinase/fructose-2,6-bisphosphatase 4) down-regulates the quantity of β-D-fructose 6-phosphate (small molecule) by chemical modification.
  Evidence (PMID 15170386; Homo sapiens): Fru-2,6-P2 (fructose 2,6-bisphosphate) is a signal molecule that controls glycolysis. Since its discovery more than 20 years ago, inroads have been made towards the understanding of the structure– function relationships in PFK-2 (6-phosphofructo-2-kinase)/ FBPase-2 (fructose-2,6-bisphosphatase), the homodimeric bifunctional enzyme that catalyses the synthesis and degradation of Fru-2,6-P2

PFKL (ATP-dependent 6-phosphofructokinase, liver type) down-regulates the quantity of β-D-fructose 6-phosphate (small molecule) by chemical modification.
  Evidence (PMID 16051738; Homo sapiens): Phosphofructokinase catalyzes the rate-limiting, ATP-mediated phosphorylation of F6P to FBP. PFK is a homo- or heterotetramer with a molecular mass of approximately 380 kDa, and the enzyme is allosterically regulated, among other metabolites, by 2,3-DPG.35.

PFKM (ATP-dependent 6-phosphofructokinase, muscle type) down-regulates the quantity of β-D-fructose 6-phosphate (small molecule) by chemical modification.
  Evidence (PMID 16051738; Homo sapiens): Phosphofructokinase catalyzes the rate-limiting, ATP-mediated phosphorylation of F6P to FBP. PFK is a homo- or heterotetramer with a molecular mass of approximately 380 kDa, and the enzyme is allosterically regulated, among other metabolites, by 2,3-DPG.35.

PFKP (ATP-dependent 6-phosphofructokinase, platelet type) down-regulates the quantity of β-D-fructose 6-phosphate (small molecule) by chemical modification.
  Evidence (PMID 16051738; Homo sapiens): Phosphofructokinase catalyzes the rate-limiting, ATP-mediated phosphorylation of F6P to FBP. PFK is a homo- or heterotetramer with a molecular mass of approximately 380 kDa, and the enzyme is allosterically regulated, among other metabolites, by 2,3-DPG.35.